Receptor: Itgd+Itgb2
Organism: Mus musculus

Ligands in cell-cell communication lists:
Fgg (Fibrinogen gamma chain): listed by Baccin 2020; ecm ligand; curators' verdict: correct; PMID 16988024